# Rokitamycin (JAN/INN)
KEGG drug D01897
Also called: Ricamycin (TN)

## Properties
* Formula: C42H69NO15
* Exact mass: 827.4667
* Mol weight: 827.99
* Type: PK
* Sequence: 0 Mak  1 Mad  2 Mad  3 Mak  4 Mte  5 Etk  6 Mxk  7 Man

## Efficacy
* Antibacterial, Protein biosynthesis inhibitor

## Targets
* 50S ribosomal subunit

## Pathways of the targets
* Ribosome (ko03010)

## Class
* Antibacterial
* DG01551  Macrolide antibiotic
* DG01876  16-Membered ring macrolide antibiotic

## Classification
* Anatomical Therapeutic Chemical (ATC) classification > J ANTIINFECTIVES FOR SYSTEMIC USE > J01 ANTIBACTERIALS FOR SYSTEMIC USE > J01F MACROLIDES, LINCOSAMIDES AND STREPTOGRAMINS > J01FA Macrolides > J01FA12 Rokitamycin
* Drug groups > Antibacterial > DG01551  Macrolide antibiotic > DG01876  16-Membered ring macrolide antibiotic
* Antimicrobials > Antibacterials > Protein biosynthesis inhibitor > Macrolide
* Antimicrobials abbreviations > Antibacterials > Protein biosynthesis inhibitor > Macrolide

## Comment
* ATC code: J01FA12

## Cross-references
* CAS: 74014-51-0
* PubChem: 7848959
* LigandBox: D01897
* NIKKAJI: J23.681K
